MNXR97247: Fatty acyl-CoA desaturase (n-C18:1CoA -> n-C18:2CoA)

Reaction: NADH (MNXM10) + Vaccenyl coenzyme A (MNXM4868) + O2 (MNXM735438) = 3 H(+) (MNXM1) + (9Z,12Z)-octadecadienoyl-CoA (MNXM735506) + NAD(+) (MNXM8) + 2 H2O (WATER)
Mass and charge balanced.
Compounds:
- NADH (MNXM10; chebi:57945), C21H27N7O14P2, charge -2, SMILES NC(=O)C1=CN([C@@H]2O[C@H](COP(=O)([O-])OP(=O)([O-])OC[C@H]3O[C@@H](N4C=NC5=C4N=CN=C5N)[C@H](O)[C@@H]3O)[C@@H](O)[C@H]2O)C=CC1
- Vaccenyl coenzyme A (MNXM4868; biggM:vacccoa), C39H68N7O17P3S, charge 0, SMILES CCCCCC/C=C\CCCCCCCCCC(=O)SCCN=C(O)CCN=C(O)C(O)C(C)(C)COP(=O)(O)OP(=O)(O)OC[C@H]1O[C@@H](N2C=NC3=C(N)N=CN=C32)[C@H](O)[C@@H]1OP(=O)(O)O
- O2 (MNXM735438; chebi:15379), O2, charge 0, SMILES O=O
- H(+) (MNXM1; mnx:PROTON), H, charge 1, SMILES [H+]
- (9Z,12Z)-octadecadienoyl-CoA (MNXM735506; chebi:57383), C39H62N7O17P3S, charge -4, SMILES CCCCC/C=C\C/C=C\CCCCCCCC(=O)SCCNC(=O)CCNC(=O)[C@H](O)C(C)(C)COP(=O)([O-])OP(=O)([O-])OC[C@H]1O[C@@H](N2C=NC3=C2N=CN=C3N)[C@H](O)[C@@H]1OP(=O)([O-])[O-]
- NAD(+) (MNXM8; chebi:57540), C21H26N7O14P2, charge -1, SMILES NC(=O)C1=CC=C[N+]([C@@H]2O[C@H](COP(=O)([O-])OP(=O)([O-])OC[C@H]3O[C@@H](N4C=NC5=C4N=CN=C5N)[C@H](O)[C@@H]3O)[C@@H](O)[C@H]2O)=C1
- H2O (WATER; mnx:WATER), H2O, charge 0, SMILES [H]O[H]

The same reaction in each source database:
- BiGG DESAT18_7 (Fatty acyl-CoA desaturase (n-C18:1CoA -> n-C18:2CoA)): 2 H2O H2O + Nicotinamide adenine dinucleotide + Linoelaidyl coenzyme A = H+ + Nicotinamide adenine dinucleotide - reduced + O2 O2 + Vaccenyl coenzyme A
